Piwil2 (MGI:MGI:1930036)
GO-CAM causal activity model. Organism: Mus musculus.

Annotated activities:
- Piwil2 acts causally upstream of or within positive regulation of meiosis I [PMID 14736746]
- Piwil2 acts causally upstream of or within pachytene [PMID 21539824]
- Piwil2 has protein binding; input Mael [PMID 16787967]
Other statements:
- Piwil2 (located in chromatoid body) [PMID 21539824]
- Piwil2 (located in cytoplasm) [PMID 20014101]
- Piwil2 (located in dense body) [PMID 21539824]
- Piwil2 (located in nucleus) [PMID 27856912]
- Piwil2 (located in perinucleolar chromocenter) [PMID 21539824]